Type: synthetic organic, approved drug

Targets:
- H1 receptor [HRH1] (antagonist; pKi 5.8; human; PMID 26084539)
- H2 receptor [HRH2] (antagonist; pKi 5.0; human; PMID 26084539)
- H3 receptor [HRH3] (antagonist, selective; pKi 8.1-8.6; human; PMID 26084539, 19329325)
- H4 receptor [HRH4] (antagonist; pKi 4.0; human; PMID 26084539)

Ligand: pitolisant